# Nootkatol
KEGG compound C17915

## Properties
- Formula: C15H24O
- Exact mass: 220.1827
- Mol weight: 220.3505

## Cross-references
- CAS: 50763-67-2
- PubChem: 96024138
- ChEBI: 81378
- NIKKAJI: J40.385G
